A KEGG ortholog group

Diseases:
* Short-rib thoracic dysplasia (H02157)

Functional classification:
* KEGG Orthology (KO) > Brite Hierarchies > Protein families: genetic information processing > Chromosome and associated proteins
* Chromosome and associated proteins > Eukaryotic type > Centrosome formation and ciliogenesis proteins > Other cilium assembly proteins

This ortholog is tctex1 domain-containing protein 2.
KEGG ortholog K22866
Symbol: TCTEX1D2

Genes in model organisms:
* Homo sapiens (human): DYNLT2B
* Mus musculus (house mouse): Dynlt2b
* Drosophila melanogaster (fruit fly): CG5359
* Caenorhabditis elegans (nematode): dylt-2
* Rattus norvegicus (rat): Dynlt2b
* Danio rerio (zebrafish): dynlt2b

Cross-references:
* GO: 0045505

References:
* Schmidts M et al. TCTEX1D2 mutations underlie Jeune asphyxiating thoracic dystrophy with impaired retrograde intraflagellar transport. Nat Commun 6:7074 (2015) doi:10.1038/ncomms8074
